L-methionine biosynthesis via salvage pathway in Parasynechococcus marenigrum (strain WH8102)

Class: Amino-acid biosynthesis

Sub-pathway: L-methionine from S-methyl-5-thio-alpha-D-ribose 1-phosphate
Step 1 of 6: Methylthioribose-1-phosphate isomerase, gene mtnA (SYNW1962), UniProt Q7U4V1, EC 5.3.1.23
  5-(methylsulfanyl)-alpha-D-ribose 1-phosphate = 5-(methylsulfanyl)-D-ribulose 1-phosphate [RHEA:19989]
  Function: Catalyzes the interconversion of methylthioribose-1-phosphate (MTR-1-P) into methylthioribulose-1-phosphate (MTRu-1-P).
  Evidence for the pathway: by sequence model
Step 3 of 6: Enolase-phosphatase E1, gene mtnC (SYNW1964), UniProt Q7U4U9, EC 3.1.3.77
  5-methylsulfanyl-2,3-dioxopentyl phosphate + H2O = 1,2-dihydroxy-5-(methylsulfanyl)pent-1-en-3-one + phosphate [RHEA:21700]
  Cofactors: Mg(2+)
  Evidence for the pathway: by sequence model
Step 4 of 6: Enolase-phosphatase E1, gene mtnC (SYNW1964), UniProt Q7U4U9, EC 3.1.3.77
  5-methylsulfanyl-2,3-dioxopentyl phosphate + H2O = 1,2-dihydroxy-5-(methylsulfanyl)pent-1-en-3-one + phosphate [RHEA:21700]
  Cofactors: Mg(2+)
  Evidence for the pathway: by sequence model
Step 5 of 6: Acireductone dioxygenase, gene mtnD (SYNW0652), UniProt Q7U8G6, EC 1.13.11.54, 1.13.11.53
  1,2-dihydroxy-5-(methylsulfanyl)pent-1-en-3-one + O2 = 3-(methylsulfanyl)propanoate + CO + formate + 2 H(+) [RHEA:14161]
  1,2-dihydroxy-5-(methylsulfanyl)pent-1-en-3-one + O2 = 4-methylsulfanyl-2-oxobutanoate + formate + 2 H(+) [RHEA:24504]
  Cofactors: Fe(2+), Ni(2+)
  Function: Catalyzes 2 different reactions between oxygen and the acireductone 1,2-dihydroxy-3-keto-5-methylthiopentene (DHK-MTPene) depending upon the metal bound in the active site. Fe-containing acireductone dioxygenase (Fe-ARD) produces formate and 2-keto-4-methylthiobutyrate (KMTB), the alpha-ketoacid precursor of methionine in the methionine recycle pathway. Ni-containing acireductone dioxygenase (Ni-ARD) produces methylthiopropionate, carbon monoxide and formate, and does not lie on the methionine recycle pathway.
  Evidence for the pathway: by sequence model
